A drug

[Properties]
- Formula: C6418H9898N1690O2026S42
- Exact mass: 144405.1712
- Mol weight: 144494.1001
- Type: Peptide Monoclonal antibody
- Sequence: (Heqvy chain) QVQLQESGPG LVKPSETLSL TCTVSGDSVS SSYWTWIRQP PGKGLEWIGY IYYSGSSNYN PSLKSRATIS VDTSKNQFSL KLSSVTAADT AVYYCAREGN VDTTMIFDYW GQGTLVTVSS ASTKGPSVFP LAPCSRSTSE STAALGCLVK DYFPEPVTVS WNSGALTSGV HTFPAVLQSS GLYSLSSVVT VPSSSLGTKT YTCNVDHKPS NTKVDKRVES KYGPPCPPCP APEFLGGPSV FLFPPKPKDT LMISRTPEVT CVVVDVSQED PEVQFNWYVD GVEVHNAKTK PREEQFNSTY RVVSVLTVLH QDWLNGKEYK CKVSNKGLPS SIEKTISKAK GQPREPQVYT LPPSQEEMTK NQVSLTCLVK GFYPSDIAVE WESNGQPENN YKTTPPVLDS DGSFFLYSRL TVDKSRWQEG NVFSCSVMHE ALHNHYTQKS LSLSLG (Light chain) AIQMTQSPSS LSASVGDRVT ITCRASQGIR NDLGWYQQKP GKAPKLLIYA ASSLQSGVPS RFAGRGSGTD FTLTISSLQP EDFATYYCLQ DFNYPWTFGQ GTKVEIKRTV AAPSVFIFPP SDEQLKSGTA SVVCLLNNFY PREAKVQWKV DNALQSGNSQ ESVTEQDSKD STYSLSSTLT LSKADYEKHK VYACEVTHQG LSSPVTKSFN RGEC (Disulfide bridge: H22-H95, H134-L214, H147-H203, H226-H'226, H229-H'229, H261-H321, H367-H425, H'22-H'95, H'134-L'214, H'147-H'203, H'261-H'321, H'367-H'425, L23-L88, L134-L194, L'23-L'88, L'134-L'194)

[Efficacy]
- Anti-inflammatory, Anti-complement C5 antibody

[Diseases]
- CD55-deficient protein-losing enteropathy

[Targets]
- C5

[Pathways of the targets]
- Complement and coagulation cascades (hsa04610)

Name of this drug: Pozelimab (USAN)
KEGG drug D11477
Also called: Pozelimab-bbfg; Veopoz (TN)

[Classification]
- USP drug classification > Immunological Agents > Immunological Agents, Other > Complement Inhibitors > Pozelimab
- Target-based classification of drugs > Not elsewhere classified > Organismal systems > Complement and coagulation > C5
- New drug approvals in the USA [br08319.html] > New molecular entities and new therapeutic biological products
- New drug approvals in the USA, Europe and Japan [br08328.html] > Approval dates by FDA, EMA and PMDA

[Comment]
- Treatment of paroxysmal nocturnal hemoglobinuria
- Product: D11477<US>

[Cross-references]
- CAS: 2096328-94-6
- PubChem: 384585453
